MNXR204719: reaction in the MetaNetX namespace

Reaction: diphosphate (MNXM11) + H(+) (MNXM1) + AMP (MNXM728294) + (11Z)-octadecenoyl-CoA (MNXM728520) = trans-vaccenic acid (MNXM1372018) + ATP (MNXM3) + CoA (MNXM727276)
Mass and charge balanced.

The same reaction in each source database:
- VMH FACOAL1812: ATP + Coenzyme A + trans-vaccenate => AMP + Diphosphate + 11-octadecenoylcoa
